Compound: Centrolobine
KEGG compound C10436

[Properties]
* Formula: C20H24O3
* Exact mass: 312.1725
* Mol weight: 312.40

[Cross-references]
* CAS: 1484-91-9
* PubChem: 12621
* ChEBI: 3532
* KNApSAcK: C00002722
* NIKKAJI: J1.732.863H
